Automatic matches of the figure's words to Homo sapiens gene names (unchecked): PRKCA, PRKCE, PRKCG, PRKCH, PRKCQ, PRKCB, PRKCD, PRKCI, PRKCZ, PRKD3, RAB8A, RAB2A, RAB3A, RAB4A, RAB5A, RAB6A, RAB13, RAB27B, RAB5C, RAB7A, RAB33A, RAB9A, RAB36, RAB10, RAB40B, RAB32, RAB35, RAB31, RABL2B, RAB18, RAB38, RAB26, RAB9B, RAB14, RAB23, RAB8B, RAB24, RAB25, RAB22A, RAB1B, RAB33B, RAB40A, RAB40AL, RAB37, RAB7B, RAB41, RAB44, RAB1A, RAB3B, RAB5B, RAB27A, RAB11A, RAB29, RAB11B, RAB28, RAB3D, RABL2A, RAB21, RAB30, RAB6B, RAB4B, RAB39A, RAB20, RAB40C, RAB17, IFT22, RAB34, RAB6C, RAB2B, RAB42, RAB3C, RAB39B, RAB12, RABL3, RAB43, RAB15, RAB19, SNAP25, PLCB3, PLCB4, PLCG1, PLCB1, PLCE1, PLCD4, PLCD3, PLCB2, PLCD1, PLCG2, PLCZ1, PLP2, PIKFYVE

Caption: A depiction of the PIP2-mediated signaling pathway on the regulated exocytosis of MMP-9 in MCF-7 cells. Illustration shows a step associated with dynamic cascade of PIP2 formation and subsequent breakdown, and the lipid kinases and protein kinases associated with exocytic sites
Paper: Imaging the rapid yet transient accumulation of regulatory lipids, lipid kinases, and protein kinases during membrane fusion, at sites of exocytosis of MMP-9 in MCF-7 cells. Dominique C. Stephens, et al. Lipids Health Dis. 2020;19:195. PMC7444259, F9
Pathway figure: Depiction of the PIP2-mediated signaling pathway on the regulated exocytosis of MMP-9 in MCF-7 cells
